Pathway figure: Cartoon proposes how MDM2 induces Akt phosphorylation as derived from our observation
Paper: Human oncoprotein MDM2 activates the Akt signaling pathway through an interaction with the repressor element-1 silencing transcription factor conferring a survival advantage to cancer cells. S Singh, et al. Cell Death Differ. 2013 Apr;20(4):558-566. PMC3595481, F6
Possible Homo sapiens genes, matched automatically to the figure's text: PIK3R5, PIK3R6, PIK3R3, PIK3CB, SART3, PIK3CD, PIK3R4, AKT2, REST, MDM2, AKT3, AKT1, PIK3CA, PIK3CG

Caption: The cartoon proposes how MDM2 induces Akt phosphorylation as derived from our observation
